SIRT1 in neurodevelopment and brain senescence
SIRT1 in neurodevelopment and brain senescence. A.Z. Herskovits, et al. Neuron. ;81(3):471-483. PMC4040287, Figure 4

Alzheimer’s disease (highlighted in red) In Alzheimer’s disease, SIRT1 has been shown to promote non-amyloidogenic APP processing pathway by decreasing levels of ROCK1 kinase (). SIRT1 may also target the retinoic acid receptor β, which activates ADAM10 to facilitate processing of APP along a non-amyloidogenic pathway (). SIRT1 has also been shown to directly deacetylate tau in several tauopathy models enabling ubiquitin ligases to promote clearance of this protein (; ). Parkinson’s disease (highlighted in blue) SIRT1 has been shown to deacetylate HSF, which induces transcription of molecular chaperones that promote protein folding (; ; ). In addition to its effects on the heat shock response, SIRT1 may also function to regulate autophagy and mitophagy, which may affect α-synuclein toxicity in the context of PD (; ). There is also evidence that PGC1α may be a relevant target in mouse models of PD (). Huntington’s disease (highlighted in green) Several different molecular mechanisms account for the protective effect of SIRT1 overexpression against mutant huntingtin toxicity (; ). Mutant huntingtin protein was found to inhibit the enzymatic activity of SIRT1 during HD pathogenesis. One proposed mechanism is that SIRT1 deacetylates TORC1, facilitating BDNF transcription through CREB (). An alternate explanation for the protective effect of SIRT1 in HD mice was that this protein might maintain TrkB signaling and DARPP32 levels as HD progresses. Foxo3a deacetylation was another SIRT1 target implicated in promoting cell survival in the HD models (). Amyotrophic lateral sclerosis (highlighted in beige) The proposed mechanism for SIRT1’s activity in Amyotrophic lateral sclerosis parallels one of the pathways observed in PD. SIRT1 has been shown to deacetylate HSF1, which increases transcription of molecular chaperones including HSP70 and HSP25 that help to maintain intracellular protein homeostasis, reducing toxicity to motor neurons (; ; ; ). It has also been shown to affect mitochondrial biogenesis in cell culture models of ALS and this may be due to deacetylation of PGC1α (Wang et al.) Multiple sclerosis (highlighted in orange) In experimental autoimmune encephalitis (EAE), the mouse model for multiple sclerosis (MS), the mechanism of protection in whole animal models has not been completely elucidated. In adult neuronal precursor cells (NPCs), SIRT1 binds Hes1 under oxidative conditions, inhibiting Mash1 transcription and driving NPCs toward astroglial differentiation () and increasing the oligodendrocyte population may help remyelinate lesions, reduce axonal damage or decrease astrogliosis. An alternate approach has identified increased BDNF and NAMPT as possible targets to explain neuroprotection due to SIRT1 overexpression in EAE ().

Candidate Homo sapiens genes, from OCR of the figure and alias matching: BDNF, HSF1, ROCK1, SIRT1, ADAM10, RARB
